ErbB signaling pathway
Rattus norvegicus pathway, WikiPathways WP1299
This pathway was inferred from Homo sapiens pathway WP673(r29836)] with a 98% conversion rate.
Classified as: epidermal growth factor/neuregulin signaling pathway; cancer; multiple sclerosis; Alzheimer's disease

The ErbB protein family or epidermal growth factor receptor (EGFR) family is a family of four structurally related receptor tyrosine kinases. Insufficient ErbB signaling in humans is associated with the development of neurodegenerative diseases, such as multiple sclerosis and Alzheimer's Disease. In mice loss of signaling by any member of the ErbB family results in embryonic lethality with defects in organs including the lungs, skin, heart and brain. Excessive ErbB signaling is associated with the development of a wide variety of types of solid tumor. ErbB-1 and ErbB-2 are found in many human cancers and their excessive signaling may be critical factors in the development and malignancy of these tumors.

The ErbB protein family consists of 4 members

* ErbB-1, also named epidermal growth factor receptor (EGFR)
* ErbB-2, also named HER2 in humans and neu in rodents
* ErbB-3, also named HER3 and
* ErbB-4, also named HER4

The four members of the ErbB protein family are capable of forming homodimers, heterodimers, and possibly higher order oligomers upon activation by a subset of potential growth factor ligands.

How the pathway is wired:
- Egfr -> Plcg1
- Egfr -> Cblc
- Egfr -> Stat5a
- Egfr -> Src
- Egfr -> Grb2
- Camk2a -> Cellular targets (dashed line)
- Prkca -> Cellular targets (dashed line)
- Cblc -> Receptor ubiquitylation (dashed line)
- Receptor ubiquitylation -> Degradation (dashed line)
- Stat5a -> DNA
- Src -> Ptk2
- Ptk2 -> Adhesion Migration (dashed line)
- Grb2 -> Gab1
- Gab1 -> Pik3r5
- Akt3 -> Mtor
- Akt3 -| Bad
- Akt3 -| Gsk3b
- Akt3 -| Cdkn1b
- Akt3 -| Cdkn1a
- Mtor -> Rps6kb1
- Mtor -| Eif4ebp1
- Rps6kb1 -> Protein synthesis (dashed line)
- Eif4ebp1 -> Protein synthesis (dashed line)
- Bad -> Cell survival (dashed line)
- Gsk3b -> Metabolism (dashed line)
- Egfr -> Crk
- Egfr -> Nck1 (dashed line)
- Egfr -> Shc2
- Crk -> Abl1
- Nck1 -> Pak4
- Pak4 -> Map2k7 (dashed line)
- Map2k7 -> Mapk8
- Mapk8 -> (Jun, Elk1)
- (Jun, Elk1) -> DNA
- Shc2 -> Grb2
- Grb2 -> Sos1
- Sos1 -> Hras
- Hras -> Araf
- Araf -> Map2k1
- Map2k1 -> Mapk1
- Mapk1 -> (Elk1, Myc)
- (Elk1, Myc) -> DNA
- Tgfa -> Egfr
- Erbb2 -> Shc2
- Erbb2 -> Grb2
- Hbegf -> Egfr
- Hbegf -> Erbb4
- Erbb4 -> Stat5a
- Erbb4 -> Pik3r5
- Activation by ErbB2 overexpression (cancers) -> Erbb2 (dashed line)
- Erbb3 -> No signaling (dashed line)
- Nrg1 -> Erbb3
- Erbb3 -> Pik3r5
- Nrg2 -> Erbb4
- Erbb4 -> Shc2
- Erbb4 -> Grb2
- Nrg4 -> Erbb4

Also drawn, without a connecting line: Egf; AREG; Btc; Ereg

Members (47): Shc2, Gsk3b, Nrg4, Pik3r5, Erbb4, Akt3, Plcg1, Btc, Mapk8, Erbb3, Nrg1, Egfr, Erbb2, Araf, Bad, Areg, Gab1, Elk1, Tgfa, Sos1, Src, Grb2, Nrg3, Ereg, Myc, Stat5a, Cdkn1a, Map2k1, Jun, Hbegf, Egf, Eif4ebp1, Crk, Prkca, Rps6kb1, Cdkn1b, Camk2a, Mtor, Hras, Cblc, Pak4, Nck1, Map2k7, Mapk1, Ptk2, Abl1, Nrg2

Diagram labels: ERBB SIGNALING PATHWAY; Calcium signaling pathway; Pancreatic Cancer; Ca+2; IP3; Non-small cell lung cancer; (EGFR); Proliferation; Survival; (HER2/ Neu); Angiogenesis; Adhesion; MAPK signaling pathway; Migration / Invasion; mTor signaling pathway; Differentiation; PIP3; Glioma; Cell cycle; Endometrial cancer